4-hydroxy-2-nonenal (part 1 of 2)
Mus musculus, Comparative Toxicogenomics Database, MeSH C027576

4-hydroxy-2-nonenal results in decreased expression of mRNA:
- Abca1, Adora2b, Ago2, Ago3, Agrn, Akna, Alpk1, Anln, Anp32a, Aoah, Ap1s3, Arhgap11a, Arhgef3, Arid5a, Asf1b, Aspm, Atad5, Avil, Csrnp1, B2m, Batf2, Bcar3, Bcl2a1b, Bcl2a1c, Bcl2l1, Bcl3, Bhlhe40, Birc5, Blm, Bub1, Bub1b, Carhsp1, Casp1, Casp4, Casp7, Ccl17, Ccl2, Ccl22, Ccl4, Ccl5, Ccl6, Ccl7, Ccna2, Ccnb1, Ccnf, Ccng2, Ccr1, Cd300lf, Cd40, Cd44, Cd83, Cd86, Cdc20, Cdc25a, Cdc25c, Cdca2, Cdkn2d, Cenpa, Cfb, Chek1, Cish, Cks1b, Cks2, Clec12a, Clec2d, Clec4n, Clec5a, Cp, Cry1, Cry2, Csf2, Csf3, Cxcl14, Cysltr1, Cyth4, Dbf4, Dcn, Ddit4, Denr, Dgkh, Dhx58, Dio2, Dlgap5, E2f8, Edn1, Eif2ak2, Eme1, Epsti1, Ercc1, Ercc6l, Ern1, Espl1, F3, Fancd2, Fbxl20, Fbxo15, Fbxo39, Fbxo5, Fcgr1, FCGR1A, Fcgr2b, Fem1c, Fen1, Fgr, Foxm1, Foxp1, Fpr3, Gata3, Gatad2b, Gbp2b, Gbp3, Gbp5, Gen1, Gna13, H2-DMb2, H2-Q1, H2-Q5, H2-T23, Haspin, Hcar2, Hck, Hdc, Hells, Herc6, Hivep2, Hivep3, Hlx, Hus1, Id1, Ier3, Ifi204, Ifi202b, Ifi203, Ifi205, Ifi44l, Ifi47, Ifih1, Ifit1, Ifit2, Ifit3, Ifitm2, Ikzf1, Il10, Il13ra1, Il18, Il18rap, Il1a, Il1b, Il1rl1, Il1rn (PMID 19191707)
- Il27, Il36a, Il4ra, Il6, Il6st, Impact, Insig2, Irak3, Irf7, Irf8, Irgm1, Isg15, Isg20, Itgal, Itgam, Jak2, Jdp2, Kdm6b, Kif11, Kif20b, Klf7, Klhl6, Kpna2, Lif, Lipg, Ltb, Ly6e, Lyn, Mafb, Map3k20, Mki67, Mknk1, Mmp9, Mov10, Ms4a6c, Ms4a6d, Mt2, Mthfs, Mx1, Mx2, Mxd1, Nab2, Nbn, Ndc80, Neil3, Nek2, Nek6, Nfkb1, Nfkbiz, Notch1, Nr1d1, Nr3c1, Nr4a1, Nsl1, Nuf2, Nufip1, Nusap1, Oas1a, Oas3, Oasl2, Osm, P2ry2, Parp12, Pbk, Pcgf5, Pdss1, Penk, Per1, Pgs1, Phf11, Phlda1, Pik3cd, Plagl2, Plekho1, Plk1, Polq, Pou2f2, Ppp1r15b, Psmb10, Ptger4, Pxk, Rabgef1, Rad51, Rad54l, Rara, Rassf2, Rassf8, Rffl, Rgs1, Rigi, Rnd1, Rnf19b, Rsad2, Saa3, Samsn1, Sass6, Sbno2, Sesn2, Sgk1, Sgo1, SGO2, Slc7a2, Slfn1, Smc4, Socs3, Sp100, Sp110, Spag5, Spry1, Src, Ssbp3, Stat1, Stat3, Stat5a, Stk17b, Stradb, Sumo3, Tacc3, Tbc1d12, Tbc1d31, Thra, Timp1, Tiparp, Tnfaip3, Tnfaip8, Top2a, Traf3, Traf3ip2, Trim30a, Trip13, Tsc1, Tsc22d3, Tspyl2, Ube2c, Ube2l6, Uhrf1, Usf2, Usp18, Usp37, Uvrag, Vegfa, Wsb2, Xaf1, Zbp1, Zfp30, Zfp36, Zfp367, Zwilch (PMID 19191707)

4-hydroxy-2-nonenal results in increased expression of mRNA:
- Abcc1, Adh7, Adi1, Adrb2, Ago3, Ahsa2, Aifm1, Akr1a1, Aldh6a1, Alox5ap, Als2, Aox1, Apex1, Arhgap22, Arhgap27, Arrdc3, Asf1b, Atm, Atp6v1a, Atr, Babam2, Bbx, Bcl2l11, Bcl6, Bhlhe41, Bid, Birc5, Blvrb, Bzw1, C5ar1, Cacna1a, Cadps, Calcoco1, Calr3, Camk1d, Ca12, Cat, Ccl17, Ccnd1, Ccng1, Cd14, Cd300a, Cd300lb, Cd36, Cdk6, Cebpa, Cep290, Chml, Cilk1, Cldn11, Clec4d, Clec5a, Creg1, Crot, Csf1r, Csf3, Cxcl1, Cxcr4, Dap, Dlgap5, Dnajb4, Dnase2a, E2f2, Echdc3, Eid3, Eif4e, Eif4e2, Eif5a, Ephx1, F10, Fbxl17, Fbxl20, Fbxo22, Fbxo30, Fbxo31, Fbxo5, Fcrl1, Fen1, Fgr, Fkbp14, Fkbpl, G6pd2, G6pdx, Gabarapl1, Gadd45a, Gatb, Gclc, Gclm, Ggnbp1, Gnaq, Gnat3, Gpr183, Gsn, Gsr, Gss, Gsta1, Gstp1, Hbp1, Herc3, Hmga2, Hmox1, Hprt1, Hsd17b11, Hspa1b, Hspa4l, Hsph1, Htatip2, Icam1, Idh1, Igbp1b, Igf1, Ikbke, Il10ra, Il7r, Impact, Inppl1, Kat8, Kitl, Lipa, Lpar1, Lpin1, Lrrfip2, Ly96, Maf1, Mafg, Map1lc3b, Mapk14, Mcm6, Metap1d, Mmp9, Mocos, Msh5, Mtmr10, Mtss1, Mutyh, Napb, Nek2, Nek3, Nfam1, Nfic, Nfkbia, Nfkbie, Nkiras1, Nlrc4, Nlrp10, Nlrp3, Nr1d2, Nrp1, Nup210, Nup85 (PMID 19191707)
- Or8d1, Or8d1b, Pa2g4, Pcna, Pcyox1, Pdcd4, Pdgfb, Pex7, Pgd, Pglyrp3, Pgm2l1, Phf21a, Pik3cb, Pilra, Pla2g7, Pld2, Plekhm1, Plekho1, Plk2, Pole, Ppid, Ppil1, Prdx1, Procr, Psmc3ip, Psmd12, Ptges, Ptpra, Rab11a, Rad23a, Rad51, Raet1e, Raf1, Ralgps1, Rasgef1b, Rasgrp3, Rbl1, Riok3, Rit1, Rnf128, Rnf167, Rpp38, Rxra, S1pr2, Serpinb1b, Serpinb9, Sgpl1, Snapc5, Sod2, Spa17, Sqstm1, Srpk2, Srxn1, Stk3, Stmn1, Suclg1, Suv39h1, Tacc3, Tbc1d8b, Tbl1xr1, Tgfb1, Tgfbr1, Tnf, Tnfaip8, Tnfrsf10b, Top2a, Trip13, Trp53inp1, Trpv4, Tuba4a, Txnrd1, Ube2d3, Ube2i, Ube2t, Ube4b, Uchl1, Ulk1, Wnt6, Xdh, Zbtb20, Zbtb7c, Zdhhc18, Zmat3, Zscan29 (PMID 19191707)
- Gsta3, Gsta4, Nqo1 (PMID 24423726)
- Mt1 (PMID 20979157)

4-hydroxy-2-nonenal results in increased activity of protein:
- Casp3, Mapk8 (PMID 17263905)
- Casp9 (PMID 16322078)
- Mmp9 (PMID 19837106)
- Trpa1 (PMID 21689654)

4-hydroxy-2-nonenal results in increased phosphorylation of protein:
- Eif2a, Eif2ak3 (PMID 19041636)
- H2ax (PMID 22331492)
- Mapk8 (PMID 15064094)

4-hydroxy-2-nonenal results in increased expression of protein:
- Csf3, Mmp9 (PMID 19191707)
- Hmox1 (PMID 24423726)

4-hydroxy-2-nonenal results in decreased activity of protein:
- Mapk1, Mapk3 (PMID 17263905)
- Nfe2l2 (PMID 16322078)

4-hydroxy-2-nonenal affects the localization of protein:
- Cycs (PMID 16322078)
- Tfeb (PMID 35550146)

4-hydroxy-2-nonenal results in decreased expression of protein:
- Fos (PMID 16322078)
- Nos2 (PMID 20940037)

4-hydroxy-2-nonenal results in increased expression of:
- Ccnd1 (PMID 16328008)

4-hydroxy-2-nonenal affects the localization of protein mutant form:
- Tfeb (PMID 35550146)

Interactions in context:
- [ALB protein binds to 4-hydroxy-2-nonenal] which results in increased susceptibility to Trichloroethylene (PMID 33007382)
- [[ALB protein binds to 4-hydroxy-2-nonenal] which results in increased susceptibility to Trichloroethylene] which results in increased expression of CCND3 protein (PMID 33007382)
- [[ALB protein binds to 4-hydroxy-2-nonenal] which results in increased susceptibility to Trichloroethylene] which results in increased expression of CDK6 protein (PMID 33007382)
- [[ALB protein binds to 4-hydroxy-2-nonenal] which results in increased susceptibility to Trichloroethylene] which results in increased expression of RB1 protein modified form (PMID 33007382)
- [[ALB protein binds to 4-hydroxy-2-nonenal] which results in increased susceptibility to Trichloroethylene] which results in increased secretion of IFNG protein (PMID 33007382)
- [[ALB protein binds to 4-hydroxy-2-nonenal] which results in increased susceptibility to Trichloroethylene] which results in increased secretion of IL6 protein (PMID 33007382)
- [[ALB protein binds to 4-hydroxy-2-nonenal] which results in increased susceptibility to Trichloroethylene] which results in increased secretion of TNF protein (PMID 33007382)
- sulforaphane inhibits the reaction [[ALB protein binds to 4-hydroxy-2-nonenal] which results in increased susceptibility to Trichloroethylene] (PMID 33007382)
- sulforaphane inhibits the reaction [[[ALB protein binds to 4-hydroxy-2-nonenal] which results in increased susceptibility to Trichloroethylene] which results in increased expression of CCND3 protein] (PMID 33007382)
- sulforaphane inhibits the reaction [[[ALB protein binds to 4-hydroxy-2-nonenal] which results in increased susceptibility to Trichloroethylene] which results in increased expression of CDK6 protein] (PMID 33007382)
- sulforaphane inhibits the reaction [[[ALB protein binds to 4-hydroxy-2-nonenal] which results in increased susceptibility to Trichloroethylene] which results in increased secretion of IFNG protein] (PMID 33007382)
- sulforaphane inhibits the reaction [[[ALB protein binds to 4-hydroxy-2-nonenal] which results in increased susceptibility to Trichloroethylene] which results in increased secretion of IL6 protein] (PMID 33007382)
- ALDH1A1 protein results in increased metabolism of 4-hydroxy-2-nonenal (PMID 21256123)
- [APC protein mutant form results in increased expression of ALDH1A1 mRNA] which affects the metabolism of 4-hydroxy-2-nonenal (PMID 21967605)
- [APC protein mutant form results in increased expression of ALDH2 mRNA] which affects the metabolism of 4-hydroxy-2-nonenal (PMID 21967605)
- ALDH3A1 protein results in increased metabolism of 4-hydroxy-2-nonenal (PMID 21256123)
- [APC protein mutant form results in increased expression of ALDH3A1 mRNA] which affects the metabolism of 4-hydroxy-2-nonenal (PMID 21967605)
- Hydroxyurea promotes the reaction [4-hydroxy-2-nonenal binds to ALDOA protein] (PMID 20889679)
- ALOX5 mutant form inhibits the reaction [4-hydroxy-2-nonenal results in increased expression of MMP9 protein] (PMID 19837106)
- APC protein affects the oxidation of 4-hydroxy-2-nonenal (PMID 21967605)
- [APC protein affects the oxidation of 4-hydroxy-2-nonenal] which affects the abundance of 4-hydroxynonenoic acid (PMID 21967605)
- APC protein affects the susceptibility to 4-hydroxy-2-nonenal (PMID 21967605)
- [APC protein mutant form results in increased expression of GSTA4 mRNA] which affects the metabolism of 4-hydroxy-2-nonenal (PMID 21967605)
- [APC protein mutant form results in increased expression of SLC7A11 mRNA] which affects the metabolism of 4-hydroxy-2-nonenal (PMID 21967605)
- APOD protein results in decreased abundance of 4-hydroxy-2-nonenal (PMID 28182653)
- 4-hydroxy-2-nonenal results in increased cleavage of and results in increased activity of CASP3 protein (PMID 16322078)
- pyrazolanthrone inhibits the reaction [4-hydroxy-2-nonenal results in increased activity of CASP3 protein] (PMID 16322078)
- Resveratrol inhibits the reaction [4-hydroxy-2-nonenal results in increased activity of CASP3 protein] (PMID 16322078)
- pyrazolanthrone inhibits the reaction [4-hydroxy-2-nonenal results in increased activity of CASP9 protein] (PMID 16322078)
- Resveratrol inhibits the reaction [4-hydroxy-2-nonenal results in increased activity of CASP9 protein] (PMID 16322078)
- 4-hydroxy-2-nonenal inhibits the reaction [Lipopolysaccharides results in increased expression of CCL5 mRNA] (PMID 19627980)
- 4-hydroxy-2-nonenal inhibits the reaction [Lipopolysaccharides results in increased expression of CCL5 protein] (PMID 19627980)
- 2-(2-amino-3-methoxyphenyl)-4H-1-benzopyran-4-one inhibits the reaction [4-hydroxy-2-nonenal results in increased expression of CCND1] (PMID 16328008)
- 4-hydroxy-2-nonenal inhibits the reaction [Lipopolysaccharides results in increased expression of CXCL10 mRNA] (PMID 19627980)
- 4-hydroxy-2-nonenal inhibits the reaction [Lipopolysaccharides results in increased expression of CXCL10 protein] (PMID 19627980)
- CYBB protein results in increased abundance of 4-hydroxy-2-nonenal (PMID 19417757)
- pyrazolanthrone inhibits the reaction [4-hydroxy-2-nonenal affects the localization of CYCS protein] (PMID 16322078)
- Resveratrol inhibits the reaction [4-hydroxy-2-nonenal affects the localization of CYCS protein] (PMID 16322078)
- [CYP2C29 protein results in increased oxidation of 4-hydroxy-2-nonenal] which results in increased chemical synthesis of 4-hydroxy-2-nonenoic acid (PMID 21766881)
- [CYP2C29 protein results in increased reduction of 4-hydroxy-2-nonenal] which results in increased chemical synthesis of 1,4-dihydroxy-2-nonene (PMID 21766881)
- CYP2C29 protein results in increased reduction of and results in increased oxidation of 4-hydroxy-2-nonenal (PMID 21766881)
- Resveratrol inhibits the reaction [4-hydroxy-2-nonenal results in decreased expression of FOS protein] (PMID 16322078)
- FOXO3 protein inhibits the reaction [SRT1720 inhibits the reaction [Tobacco Smoke Pollution results in increased abundance of 4-hydroxy-2-nonenal]] (PMID 24633890)
- Hydroxyurea promotes the reaction [4-hydroxy-2-nonenal binds to GAPDH protein] (PMID 20889679)
- [Hydroxyurea promotes the reaction [4-hydroxy-2-nonenal binds to GAPDH protein]] which results in decreased activity of GAPDH protein (PMID 20889679)
- [Hydroxyurea results in increased abundance of Free Radicals] promotes the reaction [4-hydroxy-2-nonenal binds to GAPDH protein] (PMID 23696560)
- Hydroxyurea promotes the reaction [4-hydroxy-2-nonenal binds to GOT2 protein] (PMID 20889679)
- GPX1 gene mutant form results in increased abundance of 4-hydroxy-2-nonenal (PMID 24296279)
- GSTA4 protein affects the metabolism of 4-hydroxy-2-nonenal (PMID 11488593, 11755321, 14761685)
- GSTA4 protein inhibits the reaction [4-hydroxy-2-nonenal results in increased phosphorylation of MAPK8 protein] (PMID 15064094)
- GSTA4 protein mutant form results in decreased glutathionylation of 4-hydroxy-2-nonenal (PMID 19880816)
- [GSTA4 protein mutant form results in decreased glutathionylation of 4-hydroxy-2-nonenal] which results in increased activity of NFE2L2 protein (PMID 19880816)
- GSTA4 protein mutant form results in increased susceptibility to 4-hydroxy-2-nonenal (PMID 19880816)
- GSTA4 protein results in decreased susceptibility to 4-hydroxy-2-nonenal (PMID 11488593, 15064094, 19482077)
- POLH protein affects the reaction [4-hydroxy-2-nonenal results in increased phosphorylation of H2AX protein] (PMID 22331492)
- POLK protein affects the reaction [4-hydroxy-2-nonenal results in increased phosphorylation of H2AX protein] (PMID 22331492)
- POLL protein affects the reaction [4-hydroxy-2-nonenal results in increased phosphorylation of H2AX protein] (PMID 22331492)
- REV1 protein affects the reaction [4-hydroxy-2-nonenal results in increased phosphorylation of H2AX protein] (PMID 22331492)
- REV3L protein affects the reaction [4-hydroxy-2-nonenal results in increased phosphorylation of H2AX protein] (PMID 22331492)
- 2-(2-amino-3-methoxyphenyl)-4H-1-benzopyran-4-one inhibits the reaction [4-hydroxy-2-nonenal results in increased expression of HMOX1 mRNA] (PMID 24423726)
- 2-(2-amino-3-methoxyphenyl)-4H-1-benzopyran-4-one inhibits the reaction [4-hydroxy-2-nonenal results in increased expression of HMOX1 protein] (PMID 24423726)
- methyl-beta-cyclodextrin inhibits the reaction [4-hydroxy-2-nonenal results in increased expression of HMOX1 protein] (PMID 24423726)
- NFE2L2 protein affects the reaction [4-hydroxy-2-nonenal results in increased expression of HMOX1 mRNA] (PMID 24423726)
- NFE2L2 protein affects the reaction [4-hydroxy-2-nonenal results in increased expression of HMOX1 protein] (PMID 24423726)
- pyrazolanthrone inhibits the reaction [4-hydroxy-2-nonenal results in increased expression of HMOX1 mRNA] (PMID 24423726)
- pyrazolanthrone inhibits the reaction [4-hydroxy-2-nonenal results in increased expression of HMOX1 protein] (PMID 24423726)
- SB 203580 inhibits the reaction [4-hydroxy-2-nonenal results in increased expression of HMOX1 mRNA] (PMID 24423726)
- SB 203580 inhibits the reaction [4-hydroxy-2-nonenal results in increased expression of HMOX1 protein] (PMID 24423726)
- Wortmannin inhibits the reaction [4-hydroxy-2-nonenal results in increased expression of HMOX1 mRNA] (PMID 24423726)
- Wortmannin inhibits the reaction [4-hydroxy-2-nonenal results in increased expression of HMOX1 protein] (PMID 24423726)
- 4-hydroxy-2-nonenal inhibits the reaction [Lipopolysaccharides results in increased expression of IFNB1 mRNA] (PMID 19627980)
- 4-hydroxy-2-nonenal inhibits the reaction [Lipopolysaccharides results in increased expression of IFNB1 protein] (PMID 19627980)
- [Trichloroethylene co-treated with 4-hydroxy-2-nonenal analog] results in increased expression of IFNG protein (PMID 18267128)
- [Trichloroethylene co-treated with 4-hydroxy-2-nonenal analog] results in increased expression of IL2 protein (PMID 18267128)
- 4-hydroxy-2-nonenal inhibits the reaction [Lipopolysaccharides results in increased activity of IRF3 protein] (PMID 19627980)
- 4-hydroxy-2-nonenal inhibits the reaction [Lipopolysaccharides results in increased phosphorylation of IRF3 protein] (PMID 19627980)
- 4-hydroxy-2-nonenal results in increased activity of [JUN protein binds to JUN protein] (PMID 16322078)
- 4-hydroxy-2-nonenal results in increased expression of and results in increased phosphorylation of JUN protein (PMID 16322078, 17263905)
- JUN protein affects the susceptibility to 4-hydroxy-2-nonenal (PMID 17263905)
- pyrazolanthrone inhibits the reaction [4-hydroxy-2-nonenal results in increased activity of [JUN protein binds to JUN protein]] (PMID 16322078)
- Resveratrol inhibits the reaction [4-hydroxy-2-nonenal results in increased activity of [JUN protein binds to JUN protein]] (PMID 16322078)
- Resveratrol inhibits the reaction [4-hydroxy-2-nonenal results in increased expression of and results in increased phosphorylation of JUN protein] (PMID 16322078, 17263905)
- 4-hydroxy-2-nonenal results in decreased phosphorylation of and results in decreased activity of MAPK1 protein (PMID 16322078)
- 4-hydroxy-2-nonenal results in increased activity of [MAPK1 protein co-treated with MAPK3 protein] (PMID 24423726)
- 4-hydroxy-2-nonenal results in increased phosphorylation of and results in increased activity of MAPK1 protein (PMID 24423726)
- Resveratrol inhibits the reaction [4-hydroxy-2-nonenal results in decreased phosphorylation of and results in decreased activity of MAPK1 protein] (PMID 16322078)
- 4-hydroxy-2-nonenal results in increased phosphorylation of and results in increased activity of MAPK14 protein (PMID 16322078)
- Resveratrol inhibits the reaction [4-hydroxy-2-nonenal results in increased phosphorylation of and results in increased activity of MAPK14 protein] (PMID 16322078)
- 4-hydroxy-2-nonenal results in decreased phosphorylation of and results in decreased activity of MAPK3 protein (PMID 16322078)
- 4-hydroxy-2-nonenal results in increased phosphorylation of and results in increased activity of MAPK3 protein (PMID 24423726)
- Resveratrol inhibits the reaction [4-hydroxy-2-nonenal results in decreased phosphorylation of and results in decreased activity of MAPK3 protein] (PMID 16322078)
- 4-hydroxy-2-nonenal results in increased phosphorylation of and results in increased activity of MAPK8 protein (PMID 16322078)
- MAPK8 protein affects the susceptibility to 4-hydroxy-2-nonenal (PMID 17263905)
- Resveratrol inhibits the reaction [4-hydroxy-2-nonenal results in increased phosphorylation of and results in increased activity of MAPK8 protein] (PMID 16322078)
- METTL14 protein promotes the reaction [Doxorubicin results in increased abundance of 4-hydroxy-2-nonenal] (PMID 34648132)
- alpha-pentyl-3-(2-quinolinylmethoxy)benzenemethanol inhibits the reaction [4-hydroxy-2-nonenal results in increased expression of MMP9 protein] (PMID 19837106)
- MK-886 inhibits the reaction [4-hydroxy-2-nonenal results in increased expression of MMP9 protein] (PMID 19837106)
- U 75302 inhibits the reaction [4-hydroxy-2-nonenal results in increased expression of MMP9 protein] (PMID 19837106)
- 4-hydroxy-2-nonenal affects the localization of and results in increased activity of NFE2L2 protein (PMID 24423726)
- NFE2L2 protein affects the susceptibility to 4-hydroxy-2-nonenal (PMID 24423726)
- NFE2L2 protein inhibits the reaction [Tobacco Smoke Pollution results in increased abundance of 4-hydroxy-2-nonenal] (PMID 24633890)
- Resveratrol inhibits the reaction [4-hydroxy-2-nonenal results in decreased activity of NFE2L2 protein] (PMID 16322078)
- 4-hydroxy-2-nonenal inhibits the reaction [Lipopolysaccharides results in increased degradation of NFKBIA protein] (PMID 19627980)
- POLH protein affects the susceptibility to 4-hydroxy-2-nonenal (PMID 22331492)
- POLL protein affects the susceptibility to 4-hydroxy-2-nonenal (PMID 22331492)
- REV1 protein affects the susceptibility to 4-hydroxy-2-nonenal (PMID 22331492)
- REV3L protein affects the susceptibility to 4-hydroxy-2-nonenal (PMID 22331492)
- SIRT1 protein inhibits the reaction [Tobacco Smoke Pollution results in increased abundance of 4-hydroxy-2-nonenal] (PMID 24633890)
- SOD2 gene mutant form results in increased abundance of 4-hydroxy-2-nonenal (PMID 23199288)
- SOD2 protein inhibits the reaction [[Tetradecanoylphorbol Acetate co-treated with 9,10-Dimethyl-1,2-benzanthracene] results in increased abundance of 4-hydroxy-2-nonenal] (PMID 11507057)
- SOD2 protein results in decreased abundance of 4-hydroxy-2-nonenal (PMID 11507057)
- 4-hydroxy-2-nonenal inhibits the reaction [Lipopolysaccharides promotes the reaction [TLR4 protein binds to TLR4 protein]] (PMID 19627980)
- 4-hydroxy-2-nonenal inhibits the reaction [Lipopolysaccharides results in increased activity of TLR4 protein] (PMID 19627980)
- Acetylcysteine inhibits the reaction [4-hydroxy-2-nonenal inhibits the reaction [Lipopolysaccharides promotes the reaction [TLR4 protein binds to TLR4 protein]]] (PMID 19627980)
- Acetylcysteine inhibits the reaction [4-hydroxy-2-nonenal inhibits the reaction [Lipopolysaccharides results in increased activity of TLR4 protein]] (PMID 19627980)
- Dithiothreitol inhibits the reaction [4-hydroxy-2-nonenal inhibits the reaction [Lipopolysaccharides promotes the reaction [TLR4 protein binds to TLR4 protein]]] (PMID 19627980)
- Dithiothreitol inhibits the reaction [4-hydroxy-2-nonenal inhibits the reaction [Lipopolysaccharides results in increased activity of TLR4 protein]] (PMID 19627980)
- 4-hydroxy-2-nonenal inhibits the reaction [Lipopolysaccharides results in increased expression of TNF mRNA] (PMID 19627980)
- 4-hydroxy-2-nonenal inhibits the reaction [Lipopolysaccharides results in increased expression of TNF protein] (PMID 19627980)
- TRP53 protein affects the abundance of 4-hydroxy-2-nonenal (PMID 22229939)
- 2-(1,3-dimethyl-2,6-dioxo-1,2,3,6-tetrahydro-7H-purin-7-yl)-N-(4-isopropylphenyl)acetamide inhibits the reaction [4-hydroxy-2-nonenal results in increased activity of TRPA1 protein] (PMID 21689654)

Effects on cell and tissue processes:
- 4-hydroxy-2-nonenal results in increased apoptotic process, in Islets of Langerhans, Endothelial Cells, Cell Line (PMID 15064094)
- GSTA4 protein inhibits the reaction [4-hydroxy-2-nonenal results in increased apoptotic process], in Islets of Langerhans, Endothelial Cells, Cell Line (PMID 15064094)
- 4-hydroxy-2-nonenal results in increased cell death, in Aorta, Myocytes, Smooth Muscle (PMID 16328008)
- Acetylcysteine inhibits the reaction [4-hydroxy-2-nonenal results in increased cell death], in Aorta, Myocytes, Smooth Muscle (PMID 16328008)
- 2-(2-amino-3-methoxyphenyl)-4H-1-benzopyran-4-one inhibits the reaction [4-hydroxy-2-nonenal results in increased cell population proliferation], in Aorta, Myocytes, Smooth Muscle (PMID 16328008)
- 4-hydroxy-2-nonenal results in increased cell population proliferation, in Aorta, Myocytes, Smooth Muscle (PMID 16328008)
- Cannabidiol inhibits the reaction [[Ethanol results in increased cellular response to oxidative stress] which results in increased abundance of 4-hydroxy-2-nonenal], in Liver (PMID 28935932)
- [Ethanol results in increased cellular response to oxidative stress] which results in increased abundance of 4-hydroxy-2-nonenal, in Liver (PMID 28935932)
- [3-Pyridinecarboxylic acid, 1,4-dihydro-2,6-dimethyl-5-nitro-4-(2-(trifluoromethyl)phenyl)-, Methyl ester results in increased detection of oxidative stress] which results in increased abundance of 4-hydroxy-2-nonenal, in Hippocampus, Mitochondria (PMID 37308051)
- [[Arsenic co-treated with Fluorides] results in increased detection of oxidative stress] which results in increased abundance of 4-hydroxy-2-nonenal, in Liver (PMID 38676876)
- [[[Arsenic co-treated with Fluorides] results in increased detection of oxidative stress] which results in increased protein modification process] which results in increased abundance of 4-hydroxy-2-nonenal, in Liver (PMID 38676876)
- [bisphenol A results in increased detection of oxidative stress] which results in increased abundance of 4-hydroxy-2-nonenal, in Heart (PMID 32144343)
- [Cadmium results in increased detection of oxidative stress] which results in increased abundance of 4-hydroxy-2-nonenal, in Testis (PMID 34998821)
- Deferoxamine inhibits the reaction [[Valproic Acid results in increased detection of oxidative stress] which results in increased abundance of 4-hydroxy-2-nonenal], in Liver (PMID 39147356)
- [Dietary Fats results in increased detection of oxidative stress] which results in increased abundance of 4-hydroxy-2-nonenal, in Testis (PMID 34998821)
- [Doxorubicin results in increased detection of oxidative stress] which results in increased abundance of 4-hydroxy-2-nonenal, in Heart (PMID 37030624)
- ferrostatin-1 inhibits the reaction [[triptolide results in increased detection of oxidative stress] which results in increased abundance of 4-hydroxy-2-nonenal], in Spermatocytes (PMID 38960301)
- ferrostatin-1 inhibits the reaction [[Valproic Acid results in increased detection of oxidative stress] which results in increased abundance of 4-hydroxy-2-nonenal], in Liver (PMID 39147356)
- [Firemaster BP-6 results in increased detection of oxidative stress] which results in increased abundance of 4-hydroxy-2-nonenal, in Liver (PMID 39934342)
- ginsenoside Re inhibits the reaction [[3-Pyridinecarboxylic acid, 1,4-dihydro-2,6-dimethyl-5-nitro-4-(2-(trifluoromethyl)phenyl)-, Methyl ester results in increased detection of oxidative stress] which results in increased abundance of 4-hydroxy-2-nonenal], in Hippocampus, Mitochondria (PMID 37308051)
- necrostatin-1 inhibits the reaction [[bisphenol A results in increased detection of oxidative stress] which results in increased abundance of 4-hydroxy-2-nonenal], in Heart (PMID 32144343)
- [ochratoxin A results in increased detection of oxidative stress] which results in increased abundance of 4-hydroxy-2-nonenal, in Kidney (PMID 38546835)
- [ochratoxin A results in increased detection of oxidative stress] which results in increased abundance of 4-hydroxy-2-nonenal, in Liver (PMID 38546835)
